QCR7 (SGD:S000002937)
GO-CAM causal activity model. Organism: Saccharomyces cerevisiae S288C.

Annotated activities:
- QCR7 acts in mitochondrial electron transport, ubiquinol to cytochrome c [mutant phenotype: PMID 2540976]
- QCR7 acts in aerobic respiration [mutant phenotype: PMID 2540976]
- QCR7 acts in mitochondrial respiratory chain complex III assembly [mutant phenotype: PMID 11556808]
Other statements:
- QCR7 (contributes to quinol-cytochrome-c reductase activity) [mutant phenotype: PMID 2540976]
- QCR7 (located in mitochondrion) [high throughput direct assay: PMID 16823961]
- QCR7 (part of respiratory chain complex III) [direct assay: PMID 10873857]